Pathway figure: More to life than NFKB in TNFR1 signaling
Paper: More to life than NF-κB in TNFR1 signaling. Adrian T. Ting, et al. Trends Immunol. ;37(8):535-545. PMC5076853, Figure 1
Text mining of the figure suggests these Homo sapiens genes: TNF, TRAF2, RIPK1, TRADD, TAB2, TAB3, SHARPIN

Caption: Most cells are protected from TNF-mediated cell death due to the presence two sequential cell death checkpoints that are turned on upon initiation of signaling from TNFR1. The early checkpoint is initiated by the ubiquitylation of RIPK1 by the TRAF2-cIAP1/2 and LUBAC E3 ligases. This process does not require gene transcription and occurs within seconds after ligand binding. Ubiquitylation of RIPK1 functions as a scaffold to recruit the TAB2/3-TAK1 and NEMO-IKKα/β kinase complexes to activate the latter. Within a few minutes after stimulation, NEMO-IKKα/β then phosphorylates RIPK1, which prevents RIPK1 from associating with and activating downstream death-signaling molecules. Under these conditions, RIPK1 functions in a survival-signaling mode. Active NEMO-IKKα/β also leads to the late checkpoint by phosphorylating IκBα, resulting in its degradation and induction of NF-κB-dependent gene transcription. The late checkpoint is dependent on the NF-κB-mediated induction of pro-survival genes, which occurs within an hour after stimulation and serves to reinforce the early checkpoint and to inhibit the formation of death-signaling complexes. Since NF-κB also induces a number of pro-inflammatory genes, this leads to an inflammatory response.
